A drug

Properties:
- Formula: C90H120N20O22S2
- Exact mass: 1896.8327
- Mol weight: 1898.17

Efficacy:
- Anti-inflammatory disease, IL-23 receptor antagonist

Targets:
- IL23R

Pathways of the targets:
- Cytokine-cytokine receptor interaction (hsa04060)
- JAK-STAT signaling pathway (hsa04630)
- Th17 cell differentiation (hsa04659)

This drug is Icotrokinra (USAN/INN).
KEGG drug D13108

Classification:
- Target-based classification of drugs > Signaling molecules and receptors > Cytokine receptors > Interleukin receptors > IL23R

Comment:
- Treatment of inflammatory bowel disease, psoriasis, and psoriatic arthritis
- Chemical structure group: DG03342
- Product (DG03342): D13093<US>

Cross-references:
- CAS: 2763602-16-8
- PubChem: 508750778
- ChEBI: 747606
